Nfkbiz mouse PMID:24948478
GO-CAM causal activity model. Organism: Mus musculus.

Activities:
1. , enabled by RNA polymerase II cis-regulatory region sequence-specific DNA binding [direct assay: PMID 24948478]; Nfkbiz [direct assay: PMID 24948478]

2. , enabled by RNA polymerase II cis-regulatory region sequence-specific DNA binding [direct assay: PMID 24948478]; Nfkb1 [direct assay: PMID 24948478]

3. activity of Nfkbiz [direct assay: PMID 24948478]
   part of: positive regulation of transcription by RNA polymerase II [PMID 24948478]

4. activity of Nfkb1 [direct assay: PMID 24948478]
   part of: positive regulation of transcription by RNA polymerase II [PMID 24948478]

5. protein binding, enabled by Nfkb1 [physical interaction: PMID 24948478]

6. protein binding, enabled by Nfkbiz [physical interaction: PMID 24948478]

7. cis-regulatory region sequence-specific DNA binding, enabled by Nfkbiz [direct assay: PMID 24948478]

8. cis-regulatory region sequence-specific DNA binding, enabled by Nfkb1 [direct assay: PMID 24948478]

Gene products: Nfkb1, Nfkbiz